tetrachloroethene reductive dehalogenase
Rhea reaction RHEA:20353

Enzyme classification: EC 1.21.99.5, tetrachloroethene reductive dehalogenase
Equation: trichloroethene + chloride + A + H(+) = tetrachloroethene + AH2
Left side:
- trichloroethene: CHEBI:16602; formula C2HCl3, charge 0; SMILES ClC=C(Cl)Cl
- chloride: CHEBI:17996; formula Cl, charge -1; SMILES [Cl-]
- A [hydrogen acceptor]: CHEBI:13193; formula R, charge 0; SMILES *
- H(+) [hydron]: CHEBI:15378; formula H, charge 1; SMILES [H+]
Right side:
- tetrachloroethene: CHEBI:17300; formula C2Cl4, charge 0; SMILES ClC(Cl)=C(Cl)Cl
- AH2 [hydrogen donor]: CHEBI:17499; formula H2R, charge 0; SMILES [H]*[H]
Reaction SMILES (left to right): ClC=C(Cl)Cl.[Cl-].*.[H+]>>ClC(Cl)=C(Cl)Cl.[H]*[H]
Status: approved, chemically balanced.
Gene Ontology function: GO:0050629 tetrachloroethene reductive dehalogenase activity
Cross-references: MetaCyc 1.97.1.8-RXN; KEGG R05753

Enzymes curated in Swiss-Prot (5 proteins, 4 organisms):
- Dehalobacter restrictus (strain DSM 9455 / PER-K23): pceA, Tetrachloroethene reductive dehalogenase (Q8GJ27; physiological direction right-to-left; experimental; PMID:12902251, PMID:8636034, PMID:9224702)
- Desulfitobacterium hafniense (Desulfitobacterium frappieri): pceA, Tetrachloroethene reductive dehalogenase (Q848J2; physiological direction right-to-left; experimental; PMID:9575235); pceA, Tetrachloroethene reductive dehalogenase (Q8GJ31; physiological direction right-to-left; by similarity)
- Desulfitobacterium hafniense (strain Y51): pceA, Tetrachloroethene reductive dehalogenase (Q8L172; physiological direction right-to-left; experimental; PMID:12057934, PMID:24814779)
- Sulfurospirillum multivorans (Dehalospirillum multivorans): pceA, Tetrachloroethene reductive dehalogenase (O68252; physiological direction right-to-left; experimental; PMID:11976751, PMID:12420164, PMID:24433392, PMID:28671181, PMID:8663199)

Literature: PMID:9224702, PMID:8663199, PMID:8636034
